# photosystem I
EC 1.97.1.12
Class: Oxidoreductases > Other oxidoreductases > Sole sub-subclass for oxidoreductases that do not belong in the other subclasses
Systematic name: plastocyanin:ferredoxin oxidoreductase (light-dependent)

Reaction:
reduced plastocyanin + oxidized ferredoxin + hnu = oxidized plastocyanin + reduced ferredoxin

Reactions in KEGG:
Reduced plastocyanin + Oxidized ferredoxin + hn <=> Oxidized plastocyanin + Reduced ferredoxin (R09542)

Substrates:
reduced plastocyanin; oxidized ferredoxin; hnu

Products:
oxidized plastocyanin; reduced ferredoxin

Comment:
Contains chlorophyll, phylloquinones, carotenoids and [4Fe-4S] clusters. Cytochrome c6 can act as an alternative electron donor, and flavodoxin as an alternative acceptor in some species.

Orthologs:
photosystem I iron-sulfur center (psaC, K02691): Arabidopsis psaC
photosystem I P700 chlorophyll a apoprotein A2 (psaB, K02690): Arabidopsis psaB
photosystem I P700 chlorophyll a apoprotein A1 (psaA, K02689): Arabidopsis psaA

History:
EC 1.97.1.12 created 2011

References:
Takabe T et al. Subunit composition of Photosystem I complex that catalyzes light-dependent transfer of electrons from plastocyanin to ferredoxin. J Biochem 110:622-7 (1991) PMID:1778985
van Thor JJ et al. Kinetic evidence for the PsaE-dependent transient ternary complex photosystem I/Ferredoxin/Ferredoxin:NADP(+) reductase in a cyanobacterium. Biochemistry 38:12735-46 (1999) PMID:10504244
Chitnis PR. PHOTOSYSTEM I: Function and Physiology. Annu Rev Plant Physiol Plant Mol Biol 52:593-626 (2001) PMID:11337410
Amunts A et al. Structure determination and improved model of plant photosystem I. J Biol Chem 285:3478-86 (2010) PMID:19923216
